L-methionine biosynthesis via de novo pathway in Gluconobacter oxydans (strain 621H) (Gluconobacter suboxydans)

Class: Amino-acid biosynthesis

Sub-pathway: O-acetyl-L-homoserine from L-homoserine
Step 1 of 1: Homoserine O-acetyltransferase, gene metXA (GOX0203), UniProt Q5FUF4, EC 2.3.1.31
  L-homoserine + acetyl-CoA = O-acetyl-L-homoserine + CoA [RHEA:13701]
  Location: Cytoplasm
  Evidence for the pathway: by sequence model
